SLX4-RAD1-RAD10 endonuclease complex
Organism: Saccharomyces cerevisiae S288C
Complex Portal accession: CPX-1362
Assembly: Heterotrimer

Endonuclease, which cuts branched DNA structures at the transition between dsDNA and ssDNA. Required for the repair of double-stranded breaks flanked by direct repeat sequences (boxes) which can occur by single-strand annealing), if a 5-prime to 3-prime resection is allowed to progress past the repeats. The complementary single-stranded repeats can anneal, leaving heterologous flaps to be removed by the RAD1–RAD10 endonuclease, before gap-filling and ligation completes the repair thereby deleting one of the repeats and the intervening sequence. SLX4 functions as a scaffold, following phosphorylation by MEC1 (P38111) or TEL1 (P38110), and may participate in proper positioning of RAD1-RAD10 or directing proper assembly/disassembly of one or more tail removal proteins, such as SAW1 (P39735), at 3-prime tailed intermediates.

Gene Ontology: endonuclease complex (GO:1905348); endonuclease activity (GO:0004519); double-strand break repair via single-strand annealing, removal of nonhomologous ends (GO:0000736); 3'-flap-structured DNA binding (GO:0070337)

Components:
1. RAD1 (DNA repair protein RAD1, UniProt P06777), 1 copy
2. RAD10 (DNA repair protein RAD10, UniProt P06838), 1 copy
3. SLX4 (Structure-specific endonuclease subunit SLX4, UniProt Q12098), 1 copy

Evidence: physical interaction evidence used in manual assertion (ECO:0000353); intact:EBI-16518942
References: PMID 27172214